# (7Z,10Z,13Z,16Z)-Docosatetraenoyl-CoA + H2O <=> CoA + Adrenic acid
KEGG reaction R08191

Equation:
(7Z,10Z,13Z,16Z)-Docosatetraenoyl-CoA + H2O <=> CoA + Adrenic acid

Compounds:
H2O (C00001, H2O)
CoA (C00010, C21H36N7O16P3S)
(7Z,10Z,13Z,16Z)-Docosatetraenoyl-CoA (C16170, C43H70N7O17P3S)
Adrenic acid (C16527, C22H36O2)

Substrate-product pairs:
CoA / (7Z,10Z,13Z,16Z)-Docosatetraenoyl-CoA (RC00004)
(7Z,10Z,13Z,16Z)-Docosatetraenoyl-CoA / Adrenic acid (RC00014)

Pathways:
Biosynthesis of unsaturated fatty acids (map01040)

Enzymes:
(EC 3.1.2.-)
